Regulon: MetR regulon
Organism: Bordetella avium 197N
Source: RegPrecise 3
Regulator type: Transcription factor
Regulation mode: repressor (activator)
Size: 2 genes in 2 operons
Method: comparative genomics reconstruction; positions are relative to the first gene's start codon
Biological process: Methionine biosynthesis
Effector: Homocysteine
Regulator family: LysR
Regulator locus tag: BAV2307
Regulog: MetR - Alcaligenaceae

Regulated operons:
Operon metE
  Sites: ATGAATACTTCTCAA at -108 (score 5.2); ATGACTATTACTCAT at 0 (score 5.2)
  metE (BAV2306): 5-methyltetrahydropteroyltriglutamate--homocysteine methyltransferase (EC 2.1.1.14)
Operon metR
  Sites: ATGAGTAATAGTCAT at -154 (score 5.2); TTGAGAAGTATTCAT at -46 (score 5.2)
  metR (BAV2307): Homocysteine-responsive transcriptional regulator of methionine metabolism, LysR family
